Left side:
- 1,2-di-(9Z,12Z-octadecadienoyl)-sn-glycero-3-phospho-N,N-dimethylethanolamine [1,2-di-(9Z,12Z-octadecadienoyl)-sn-glycero-3-phospho-N,N-dimethylethanolamine zwitterion]: CHEBI:189849; formula C43H78NO8P, charge 0; SMILES CCCCC/C=C\C/C=C\CCCCCCCC(=O)OC[C@H](COP(=O)([O-])OCC[NH+](C)C)OC(=O)CCCCCCC/C=C\C/C=C\CCCCC
- S-adenosyl-L-methionine [S-adenosyl-L-methionine zwitterion]: CHEBI:59789; formula C15H23N6O5S, charge 1; SMILES C[S+](CC[C@H]([NH3+])C(=O)[O-])C[C@H]1O[C@@H](n2cnc3c(N)ncnc32)[C@H](O)[C@@H]1O
Right side:
- 1,2-di-(9Z,12Z-octadecadienoyl)-sn-glycero-3-phosphocholine [1,2-di-[(9Z,12Z)-octadecadienoyl]-sn-glycero-3-phosphocholine]: CHEBI:42027; formula C44H80NO8P, charge 0; SMILES CCCCC/C=C\C/C=C\CCCCCCCC(=O)OC[C@H](COP(=O)([O-])OCC[N+](C)(C)C)OC(=O)CCCCCCC/C=C\C/C=C\CCCCC
- S-adenosyl-L-homocysteine [S-adenosyl-L-homocysteine zwitterion]: CHEBI:57856; formula C14H20N6O5S, charge 0; SMILES Nc1ncnc2c1ncn2[C@@H]1O[C@H](CSCC[C@H]([NH3+])C(=O)[O-])[C@@H](O)[C@H]1O
- H(+) [hydron]: CHEBI:15378; formula H, charge 1; SMILES [H+]
Reaction SMILES (left to right): CCCCC/C=C\C/C=C\CCCCCCCC(=O)OC[C@H](COP(=O)([O-])OCC[NH+](C)C)OC(=O)CCCCCCC/C=C\C/C=C\CCCCC.C[S+](CC[C@H]([NH3+])C(=O)[O-])C[C@H]1O[C@@H](N2C=NC3=C2N=CN=C3N)[C@H](O)[C@@H]1O>>CCCCC/C=C\C/C=C\CCCCCCCC(=O)OC[C@H](COP(=O)([O-])OCC[N+](C)(C)C)OC(=O)CCCCCCC/C=C\C/C=C\CCCCC.NC1=NC=NC2=C1N=CN2[C@@H]1O[C@H](CSCC[C@H]([NH3+])C(=O)[O-])[C@@H](O)[C@H]1O.[H+]
Status: approved, chemically balanced.

Enzymes curated in Swiss-Prot (4 proteins, 4 organisms):
- Bos taurus (Bovine): PEMT, Phosphatidylethanolamine N-methyltransferase (Q7YRH6; physiological direction left-to-right; by similarity)
- Homo sapiens (Human): PEMT, Phosphatidylethanolamine N-methyltransferase (Q9UBM1; physiological direction left-to-right; by similarity)
- Mus musculus (Mouse): Pemt, Phosphatidylethanolamine N-methyltransferase (Q61907; physiological direction left-to-right; by similarity)
- Rattus norvegicus (Rat): Pemt, Phosphatidylethanolamine N-methyltransferase (Q08388; physiological direction left-to-right; curator inference; PMID:3182818)

Literature: PMID:3182818

These participants make up RHEA:70747: 1,2-di-(9Z,12Z-octadecadienoyl)-sn-glycero-3-phospho-N,N-dimethylethanolamine + S-adenosyl-L-methionine = 1,2-di-(9Z,12Z-octadecadienoyl)-sn-glycero-3-phosphocholine + S-adenosyl-L-homocysteine + H(+)
Gene Ontology function: GO:0000773 phosphatidyl-N-methylethanolamine N-methyltransferase activity
Specific form of: a 1,2-diacyl-sn-glycero-3-phospho-N,N-dimethylethanolamine + S-adenosyl-L-methionine = a 1,2-diacyl-sn-glycero-3-phosphocholine + S-adenosyl-L-homocysteine + H(+) (RHEA:32739)
